7,8-Dihydroxykynurenate (cpd00816) in ModelSEED biochemistry

formula C10H6NO5, charge -1, mass 220.0; SMILES O=C([O-])c1cc(=O)c2ccc(O)c(O)c2[nH]1; InChIKey TYPRWJJYCBNAQC-UHFFFAOYSA-M

Synonyms: 4,7,8-trihydroxyquinoline-2-carboxylate; 7,8-dihydroxykynurenate anion; 7,8-dihydroxykynurenate(1-)

KEGG C01111; MetaCyc CPD-1080; ChEBI 58171

Formed in:
- NAD + 7,8-Dihydro-7,8-dihydroxykynurenate => NADH + H+ + 7,8-Dihydroxykynurenate (rxn02328, EC 1.3.1.18)
Consumed in:
- O2 + 7,8-Dihydroxykynurenate => H+ + 5-(3'-Carboxy-3'-oxopropenyl)-4,6-dihydroxypicolinate (rxn02329, EC 1.13.11.10)
- O2 + 7,8-Dihydroxykynurenate => H+ + 5-(3-carboxy-3-oxoprop-1-en-1-yl)-4,6-dihydroxypyridine-2-carboxylate (rxn49544)